Integrated role of IL-17 in the cytokine- and inflammation-related regulatory network of insulin signaling
IL-17A in Psoriasis and Beyond: Cardiovascular and Metabolic Implications. Esther von Stebut, et al. Front Immunol. 2019;10:3096. PMC6974482, F2

The integrated role of IL-17 in the cytokine- and inflammation-related regulatory network of insulin signaling. In general, inflammation reduces insulin sensitivity and insulin receptor signaling via IRS-1 by a myriad of different mediators. Cellular glucose disposal needs glucose transport via specific glucose transporters such as GLUT4 in adipose tissue and in striated muscle. Activation of the NFκB and the JNK pathway via different lipids and cytokines such as IL-6 and IL-17 (but also TNF, IL-1, and others) decrease insulin signaling. Lipids and cytokines are known to activate certain types of kinases that cause an inhibitory phosphorylation of IRS-1. Phosphorylation takes place at the wrong sites leading to less effective insulin signaling. Stress pathways such as hypoxia, ROS, ER activation, lipids, fatty acids, and cytokines are all integrated with insulin signaling via inhibitory mechanisms by JNK activation. Taken together, inflammation and stress always induce insulin resistance by common mechanisms. JNK represents the central kinase connecting stress and inflammation with insulin signaling. ACT1, nuclear factor-kappa-B activator; AKT, protein kinase AKT; ER, endoplasmic reticulum; Glut4, glucose transporter-4; GSK3, glycogen synthase kinase-3; IKK, I-kappa-B-kinase; IRS, insulin receptor substrate; JNK, Janus kinase; MAPK, mitogen-activated protein kinase; PDK1, pyruvate dehydrogenase kinase-1; NFκB, nuclear factor-kappa-B; PI3K, phosphoinositol-3-kinase; ROS, reactive oxygen species; SEFIR, similar expression to FGFR1; SHP2, tyrosine phosphatase SHP2; SOCS, suppressor of cytokine signaling; STAT3, signal transducer and activator of transcription-3; TRAF6, TNF receptor-associated factor-6 [Figure modified according to Straub () and Reich ()].
